A KEGG ortholog group

Diseases
Epidermolysis bullosa simplex (H00584)
Nephropathy with pretibial epidermolysis bullosa and deafness (H00928)

Functional classification
KEGG Orthology (KO) > Brite Hierarchies > Protein families: signaling and cellular processes > CD molecules
CD molecules > Proteins

Name of this ortholog: CD151 antigen
KEGG ortholog K06537
Symbol: CD151, TSPAN24

Genes in model organisms
Homo sapiens (human): CD151
Mus musculus (house mouse): Cd151
Caenorhabditis elegans (nematode): tsp-20
Rattus norvegicus (rat): Cd151
Danio rerio (zebrafish): cd151l, cd151

References
Sincock PM et al. PETA-3/CD151, a member of the transmembrane 4 superfamily, is localised to the plasma membrane and endocytic system of endothelial cells, associates with multiple integrins and modulates cell function. J Cell Sci 112 ( Pt 6):833-44 (1999)
